Candidate Homo sapiens genes, from OCR of the figure and alias matching: IGF1, IGF1R, EIF2A

Caption: Placental insulin/IGF-1 and mTORC1 and mTORC2 signaling is inhibited and the ER stress pathway is activated in IUGR. For details, see text. Abbreviations: IGF-1: insulin-like growth factor I; IGF1-R: insulin-like growth factor 1 receptor; AKT: protein kinase B; mTORC1: mechanistic target of rapamycin complex 1; mTORC2: mechanistic target of rapamycin complex 2; eIF2α: eukaryotic initiation factor 2α.
Paper: Complex, coordinated and highly regulated changes in placental signaling and nutrient transport capacity in IUGR. Stephanie Chassen, et al. Biochim Biophys Acta Mol Basis Dis. ;1866(2):165373-165373. PMC6650384, F2
Pathway figure: Changes in placental signaling in IUGR
